MNXR150374: tetrahomomethionine,NADPH:oxygen oxidoreductase (N-hydroxylating, decarboxylating)

Reaction: CO2 + (E)-7-(methylsulfanyl)heptanal oxime + 2 NADP(+) + 3 H2O = 2 H(+) + L-tetrahomomethionine + 2 O2 + 2 NADPH
Mass and charge balanced.
EC numbers: 1.14.13.-

The same reaction in each source database:
- ModelSEED rxn14305 (tetrahomomethionine,NADPH:oxygen oxidoreductase (N-hydroxylating, decarboxylating); R08673; tetrahomomethionine,NADPH:oxygen oxidoreductase (N-hydroxylating,decarboxylating)): 2 NADPH + 2 O2 + 2 H+ + Tetrahomomethionine = 3 H2O + 2 NADP + CO2 + 7-Methylthioheptanaldoxime
- ModelSEED rxn27033 (RXNQT-4311.r; tetrahomomethionine,NADPH:oxygen oxidoreductase (N-hydroxylating, decarboxylating); tetrahomomethionine,NADPH:oxygen oxidoreductase (N-hydroxylating,decarboxylating)): 2 NADPH + 2 O2 + 2 H+ + Tetrahomomethionine = 3 H2O + 2 NADP + CO2 + 7-Methylthioheptanaldoxime
